Pathway: dUMP biosynthesis
Organism: Actinobacillus pleuropneumoniae serotype 5b (strain L20)

Class: Pyrimidine metabolism

Sub-pathway: dUMP from dCTP (dUTP route)
Step 1 of 2: dCTP deaminase, gene dcd (APL_0835), UniProt A3N0J5, EC 3.5.4.13
  dCTP + H2O + H(+) = dUTP + NH4(+) [RHEA:22680]
  Evidence for the pathway: by sequence model
Step 2 of 2: Deoxyuridine 5'-triphosphate nucleotidohydrolase, gene dut (APL_1968), UniProt A3N3Q6, EC 3.6.1.23
  dUTP + H2O = dUMP + diphosphate + H(+) [RHEA:10248]
  Cofactors: Mg(2+)
  Evidence for the pathway: by sequence model
